MNXR185454: cysteine-S-conjugate beta-lyase

Reaction: 3-methyl-3-sulfanylbutan-1-ol (MNXM117499) + pyruvate (MNXM23) + NH4(+) (MNXM729302) = felinine (MNXM53175) + H2O (WATER)
Mass and charge balanced.
Compounds:
- 3-methyl-3-sulfanylbutan-1-ol (MNXM117499; chebi:156142), C5H12OS, charge 0, SMILES CC(C)(S)CCO
- pyruvate (MNXM23; chebi:15361), C3H3O3, charge -1, SMILES CC(=O)C(=O)[O-]
- NH4(+) (MNXM729302; chebi:28938), H4N, charge 1, SMILES [H][N+]([H])([H])[H]
- felinine (MNXM53175; chebi:39390), C8H17NO3S, charge 0, SMILES CC(C)(CCO)SC[C@H](N)C(=O)O
- H2O (WATER; mnx:WATER), H2O, charge 0, SMILES [H]O[H]
EC numbers: 4.4.1.13 (cysteine-S-conjugate beta-lyase)

The same reaction in each source database:
- MetaCyc RXN-19547: felinine + H2O => 3-methyl-3-sulfanylbutan-1-ol + pyruvate + ammonium
- ModelSEED rxn43955: H2O + S-(4-hydroxy-1-methylpentanyl)-L-cysteine = NH3 + Pyruvate + 3-mercapto-3-methyl-1-butanol
